5-hydroxytryptamine-3A receptor complex
Organism: Rattus norvegicus
Complex Portal accession: CPX-278
Also called: 5-HT3A-R complex; Serotonin 3A receptor complex; Serotonin receptor 3A complex; Serotonin-gated receptor 3A complex; 5-HT3AR complex; Serotonin-activated receptor 3A complex; HTR3A complex; Serotonin-3A receptor complex; 5-HT-3A receptor complex; 5-HT3A receptor complex; 5HT3A receptor complex; 5-HT-3A-R complex; 5HT3AR complex; HT-R3-A complex; HTR3-A complex; Serotonin-gated receptor channel; 5-hydroxytryptamine 3A receptor complex; 5-hydroxytryptamine-gated receptor channel; 5-hydroxytryptamine-gated receptor 3A complex; 5-HT3-A receptor complex; 5HT-3A receptor complex; 5HT3-A receptor complex; 5-HT-3AR complex; 5HT3A-R complex; HT-R3A complex; Serotonin 3 (5-HT3) receptor; 5-hydroxytryptamine-3A ion channel receptor complex; 5-hydroxytryptamine-3A cation-selective channel receptor complex; 5-hydroxytryptamine-3A cation channel receptor complex; 5-hydroxytryptamine receptor 3A complex
Assembly: Homopentamer

Inward-rectifying, ligand-gated ion channel, which when activated by 5-hydroxytryptamine (5-HT, serotonin) causes fast neuronal depolarization and excitation or modulation of neurotransmitter release depending on their neuronal localisation (central and/or peripheral nervous system). A cation-specific, but otherwise relatively non-selective, ion channel with low conductance. Ca2+-permeability is related to subunit composition with 5HT3A homopentamers being more permeable than 5HT3A/B heteropentamers. Found pre- and post-synaptically but with different properties - pre-synaptic 5-HT3 receptors are predominantly calcium-permeant while post-synaptic receptors are permeant to Na+ and K+. Also Mg2+ permeant. Pre-synaptic depolarisations are generally slower than post-synaptic depolarisations. 5-HT3 receptors increase the frequency of spontaneous excitatory post-synaptic currents (sEPSCs) or miniature EPSCs (mEPSCs). These may be related to 5-HT3-induced depolarisation of pre-synaptic membranes and subsequent activation of cholinergic or glutamatergic neurotransmissions or evoked excitatory post-synaptic currents (eEPSCs) or spontaneous inhibitory post-synaptic currents (sIPSCs) related to GABAergic neurotransmissions post-synaptic 5-HT3 receptor activation. Due to different residues in transmembrane domain M2 of the 5-HT3A and 5-HT3B subunits the 5-HT3A/B heteromeric receptors are more efficient conductors than 5-HT3A homomeric receptors and have increased agonist and antagonist affinity. Homomeric receptors recover faster from desensitisation but are probably less prevalent in vivo. High levels of expression are found in the vagal terminals of the dorsal vagal complex, in the amygdala and the hippocampi. Lower levels of expression are found in the forebrain with lower relative expression in the striatum than the cortical regions. Involved in processes associated with emotion, cognition, memory and pain perception. Involved in ganglionic transmission in the myenteric plexus in the mucosal layer and expressed in the gastrointestinal (GI) tract serotonin mediates control over a variety of physiological functions such as the contraction/relaxation of smooth muscle, and peristaltic and secretory reflexes, directly or indirectly through intrinsic primary afferent neurons. Plays an important role in the regulation of inflammation and immune responses in the peripheral nervous system. Chaperone proteins assist assembly, modifications and export from the ER followed by transport in vesicle-like structures along microtubules to the plasma membrane where they typically form clusters in F-actin-rich regions.

Properties: Pentamer that forms a central channel. Each subunit consists of a large, N-terminal, extracellular domain, four transmembrane (TM) domains (M1-M4), of which M2 lines the channel, as well as intra- and extracellular loops connecting the TM domains and an extracellular C-terminus. Cation selectivity is determined by the M2 TM domain as well as the cytoplasmic M3-M4 loop while conductance efficiency is related to residues in the M3-M4 loop. The 5-HT3A subunits, at least, are N-glycosylated and phosphorylated in the cytoplasmic M3-M4 loop. The 5-HT3A subunit exists as different splice variants in different mammalian species, some of which are only functional in complex with canonical chains. In the 5-HT3A/B heteromer, the 5-HT3A shields the ER-retention signal of the 5-HT3B subunit allowing export of the heteromeric complex from the ER to the plasma membrane.

Gene Ontology: transmembrane transport (GO:0055085); serotonin binding (GO:0051378); serotonin-activated cation-selective channel activity (GO:0022850); serotonin-activated cation-selective channel complex (GO:1904602); serotonin-gated cation-selective channel activity (GO:0007210)

Components:
- Htr3a (5-hydroxytryptamine receptor 3A, UniProt P35563), 5 copies

Ligands: serotonin (5-hydroxytryptamine, CHEBI:28790)
Evidence: biological system reconstruction evidence based on orthology evidence used in manual assertion (ECO:0005544)
References: PMID 24528238, PMID 17392525